O-1602 compound
Rattus norvegicus, Comparative Toxicogenomics Database, MeSH C568537

Interactions in context:
- O-1602 compound affects the reaction [Corticosterone affects the expression of BDNF protein] (PMID 32733244)
- O-1602 compound inhibits the reaction [Cyclophosphamide results in increased expression of BDNF protein] (PMID 32615180)
- O-1602 compound inhibits the reaction [Corticosterone results in increased expression of CALCA protein] (PMID 32733244)
- O-1602 compound inhibits the reaction [Cyclophosphamide results in increased expression of CALCA protein] (PMID 32615180)
- O-1602 compound promotes the reaction [INS protein results in increased phosphorylation of CREB1 protein] (PMID 30148676)
- O-1602 compound inhibits the reaction [Corticosterone results in increased expression of CRH protein] (PMID 32733244)
- O-1602 compound inhibits the reaction [Cyclophosphamide results in decreased expression of HBEGF protein] (PMID 32615180)
- O-1602 compound inhibits the reaction [Corticosterone results in increased expression of IL1B protein] (PMID 32733244)
- O-1602 compound inhibits the reaction [Cyclophosphamide results in increased expression of IL1B protein] (PMID 32615180)
- O-1602 compound inhibits the reaction [Cyclophosphamide results in increased expression of IL6 protein] (PMID 32615180)
- O-1602 compound promotes the reaction [INS protein results in increased phosphorylation of MAPK1 protein] (PMID 30148676)
- O-1602 compound promotes the reaction [INS protein results in increased phosphorylation of MAPK3 protein] (PMID 30148676)
- O-1602 compound inhibits the reaction [Corticosterone results in decreased expression of NGF protein] (PMID 32733244)
- O-1602 compound inhibits the reaction [Cyclophosphamide results in increased expression of NGF protein] (PMID 32615180)
- O-1602 compound inhibits the reaction [Cyclophosphamide results in increased expression of OCLN protein] (PMID 32615180)
- O-1602 compound inhibits the reaction [Corticosterone results in increased expression of SLC18A3 protein] (PMID 32733244)
- O-1602 compound inhibits the reaction [Cyclophosphamide results in increased expression of SLC18A3 protein] (PMID 32615180)
- O-1602 compound inhibits the reaction [Cyclophosphamide results in increased expression of SLC22A3 protein] (PMID 32615180)
- O-1602 compound inhibits the reaction [Corticosterone results in increased expression of SLC22A8 protein] (PMID 32733244)
- O-1602 compound inhibits the reaction [Corticosterone results in increased expression of TNF protein] (PMID 32733244)
- O-1602 compound inhibits the reaction [Cyclophosphamide results in increased expression of TNF protein] (PMID 32615180)
- O-1602 compound inhibits the reaction [Cyclophosphamide results in decreased expression of UMOD protein] (PMID 32615180)

Effects on cell and tissue processes:
- O-1602 compound inhibits the reaction [[4'-methoxy-1-naphthylfenoterol affects lactate metabolic process] which results in decreased abundance of Lactic Acid], in Neuroglia, Cell Line, Tumor (PMID 28741686)
- O-1602 compound inhibits the reaction [[Corticosterone affects lipid catabolic process] which results in increased abundance of Malondialdehyde], in Urinary Bladder, Urothelium (PMID 32733244)
- O-1602 compound inhibits the reaction [[Cyclophosphamide affects lipid catabolic process] which results in increased abundance of Malondialdehyde], in Urinary Bladder, Urothelium (PMID 32615180)
- O-1602 compound inhibits the reaction [Cyclophosphamide results in increased micturition], in Urinary Bladder (PMID 32615180)
- O-1602 compound inhibits the reaction [[Corticosterone affects reactive nitrogen species metabolic process] which results in increased abundance of 3-nitrotyrosine], in Urinary Bladder, Urothelium (PMID 32733244)
- O-1602 compound inhibits the reaction [[Cyclophosphamide affects reactive nitrogen species metabolic process] which results in increased abundance of 3-nitrotyrosine], in Urinary Bladder, Urothelium (PMID 32615180)
- 1,3-dimethoxy-5-methyl-2-(3-methyl-6-(1-methylethenyl)-2-cyclohexen-1-yl)benzene inhibits the reaction [O-1602 compound inhibits the reaction [[Carrageenan co-treated with Kaolin] results in increased sensory perception of pain]], in Knee Joint (PMID 21683763)
- O-1602 compound inhibits the reaction [[Carrageenan co-treated with Kaolin] results in increased sensory perception of pain], in Knee Joint (PMID 21683763)
- O-1602 compound inhibits the reaction [Corticosterone results in decreased swimming behavior] (PMID 32733244)
